Pathway: Nitrogen metabolism
Organism: Mycobacterium tuberculosis (strain CDC 1551 / Oshkosh)

Class: Nitrogen metabolism

Member: Peroxynitrite isomerase 1, gene MT0834, UniProt P9WFG8, EC 5.99.-.-
  peroxynitrite => nitrate [RHEA:63116]
  Cofactors: heme b
  Function: Heme-binding protein able to scavenge peroxynitrite and to protect free L-tyrosine against peroxynitrite-mediated nitration, by acting as a peroxynitrite isomerase that converts peroxynitrite to nitrate. Therefore, this protein likely plays a role in peroxynitrite sensing and in the detoxification of reactive nitrogen and oxygen species (RNS and ROS, respectively). Is able to bind nitric oxide (NO) in vitro, but may act as a sensor of peroxynitrite levels in vivo.
  Evidence for the pathway: by sequence model
Member: Peroxynitrite isomerase 2, gene MT2790, UniProt P9WFG6, EC 5.99.-.-
  peroxynitrite => nitrate [RHEA:63116]
  Cofactors: heme b
  Function: Heme-binding protein able to scavenge peroxynitrite and to protect free L-tyrosine against peroxynitrite-mediated nitration, by acting as a peroxynitrite isomerase that converts peroxynitrite to nitrate. Therefore, this protein likely plays a role in peroxynitrite sensing and in the detoxification of reactive nitrogen and oxygen species (RNS and ROS, respectively). Is able to bind nitric oxide (NO) in vitro, but may act as a sensor of peroxynitrite levels in vivo.
  Evidence for the pathway: by sequence model
